EC 1.14.13.155: alpha-pinene monooxygenase

Reaction catalysed:
- (1S,5S)-alpha-pinene + NADH + O2 + H(+) = alpha-pinene oxide + NAD(+) + H2O
Comments:
- Involved in the catabolism of alpha-pinene.
Class: Oxidoreductases (EC 1.-.-.-) > Acting on paired donors, with incorporation or reduction of molecular oxygen. The oxygen incorporated need not be derived from O2 (EC 1.14.-.-) > With NADH or NADPH as one donor, and incorporation of one atom of oxygen (EC 1.14.13.-)
Rhea reactions: (1S,5S)-alpha-pinene + NADH + O2 + H(+) = alpha-pinene oxide + NAD(+) + H2O (RHEA:32891)
